Type: protein
Organism: Homo sapiens

Curated causal relations that act on it:
1. bortezomib (chemical) down-regulates the activity of [this protein] by chemical inhibition.
  Evidence (PMID 21504411; Homo sapiens, myeloma cell): Proteasome inhibition is a modern and surprisingly successful approach how to cancer treatment. Bortezomib (Velcade®) is a first-in-class proteasome inhibitor and has been approved for first-line treatment of multiple myeloma and second-line treatment of mantle cell lymphoma.
2. carfilzomib (chemical) down-regulates the activity of [this protein] by chemical inhibition.
  Evidence (PMID 17591945; Homo sapiens, myeloma cell): Carfilzomib is a tetrapeptide epoxyketone related to epoxomicin (Figure 1A), the latter of which shows high specificity in vitro for the ChT-L proteasome activity. To evaluate the proteasomal inhibitory potential of carfilzomib in MM, extracts from ANBL-6 cells were exposed to increasing concentrations of carfilzomib. Extended exposure to carfilzomib for 5 hours saturated the β5 and β5i active sites in a dose-dependent manner and also led to increased binding to the β1, β1i, β2, and β2i subunits, with maximal binding observed at 50 nM.
3. UBE3A (Ubiquitin-protein ligase E3A) destabilizes [this protein] by ubiquitination.
  Evidence (PMID 28559284; Homo sapiens, HEK-293 cell): Our experiments collectively suggest that UBE3A stimulates Wnt pathway activation by interacting with, ubiquitinating, and reducing the levels of multiple ([this protein], PSMC2, PSMD2, and PSMD7) proteasome subunits.

Regulated entity: PSMB1
Identifier: P20618
Protein name: Proteasome subunit beta type-1